RHEA:22364: quinate/shikimate dehydrogenase (NAD(+))

Enzyme classification: EC 1.1.1.24, quinate/shikimate dehydrogenase (NAD(+)); EC 1.1.1.282, quinate/shikimate dehydrogenase [NAD(P)(+)]
Equation: L-quinate + NAD(+) = 3-dehydroquinate + NADH + H(+)
Left side:
- L-quinate [(−)-quinate]: CHEBI:29751; formula C7H11O6, charge -1; SMILES O=C([O-])[C@]1(O)C[C@@H](O)[C@@H](O)[C@H](O)C1
- NAD(+) [NAD(1−)]: CHEBI:57540; formula C21H26N7O14P2, charge -1; SMILES NC(=O)c1ccc[n+]([C@@H]2O[C@H](COP(=O)([O-])OP(=O)([O-])OC[C@H]3O[C@@H](n4cnc5c(N)ncnc54)[C@H](O)[C@@H]3O)[C@@H](O)[C@H]2O)c1
Right side:
- 3-dehydroquinate: CHEBI:32364; formula C7H9O6, charge -1; SMILES O=C1C[C@@](O)(C(=O)[O-])C[C@@H](O)[C@@H]1O
- NADH [NADH(2−)]: CHEBI:57945; formula C21H27N7O14P2, charge -2; SMILES NC(=O)C1=CN([C@@H]2O[C@H](COP(=O)([O-])OP(=O)([O-])OC[C@H]3O[C@@H](n4cnc5c(N)ncnc54)[C@H](O)[C@@H]3O)[C@@H](O)[C@H]2O)C=CC1
- H(+) [hydron]: CHEBI:15378; formula H, charge 1; SMILES [H+]
Reaction SMILES (left to right): O=C([O-])[C@]1(O)C[C@@H](O)[C@@H](O)[C@H](O)C1.NC(=O)C1=CC=C[N+]([C@@H]2O[C@H](COP(=O)([O-])OP(=O)([O-])OC[C@H]3O[C@@H](N4C=NC5=C4N=CN=C5N)[C@H](O)[C@@H]3O)[C@@H](O)[C@H]2O)=C1>>O=C1C[C@@](O)(C(=O)[O-])C[C@@H](O)[C@@H]1O.NC(=O)C1=CN([C@@H]2O[C@H](COP(=O)([O-])OP(=O)([O-])OC[C@H]3O[C@@H](N4C=NC5=C4N=CN=C5N)[C@H](O)[C@@H]3O)[C@@H](O)[C@H]2O)C=CC1.[H+]
Status: approved, chemically balanced.
Gene Ontology function: GO:0030266 quinate 3-dehydrogenase (NAD+) activity
Cross-references: EcoCyc QUINATE-5-DEHYDROGENASE-RXN; MetaCyc QUINATE-5-DEHYDROGENASE-RXN; KEGG R01872
Specific form of: a secondary alcohol + NAD(+) = a ketone + NADH + H(+) (RHEA:10740)

Enzymes curated in Swiss-Prot (42 proteins, 42 organisms):
- Corynebacterium glutamicum (strain ATCC 13032 / DSM 20300 / JCM 1318 / BCRC 11384 / CCUG 27702 / LMG 3730 / NBRC 12168 / NCIMB 10025 / NRRL B-2784 / 534): aroE, Quinate/shikimate dehydrogenase (NAD(+)) (Q9X5C9; experimental; PMID:18566515, PMID:23929881)
- Escherichia coli (strain K12): ydiB, Quinate/shikimate dehydrogenase (P0A6D5; experimental; PMID:12637497, PMID:15596430)
- Neurospora crassa (strain ATCC 24698 / 74-OR23-1A / CBS 708.71 / DSM 1257 / FGSC 987): qa-3, Quinate dehydrogenase (P11635; physiological direction left-to-right; experimental; PMID:151647)
- Aspergillus nidulans (strain FGSC A4 / ATCC 38163 / CBS 112.46 / NRRL 194 / M139) (Emericella nidulans): qutB, Quinate dehydrogenase (P25415)
- Corynebacterium efficiens (strain DSM 44549 / YS-314 / AJ 12310 / JCM 11189 / NBRC 100395): aroE, Quinate/shikimate dehydrogenase (NAD(+)) (Q8FSF0; by similarity)
- Corynebacterium glutamicum (strain R): aroE, Quinate/shikimate dehydrogenase (NAD(+)) (A4QB65; by similarity)
- Escherichia coli (strain 55989 / EAEC): ydiB, Quinate/shikimate dehydrogenase (B7L5P4; by sequence model)
- Escherichia coli (strain ATCC 8739 / DSM 1576 / NBRC 3972 / NCIMB 8545 / WDCM 00012 / Crooks): ydiB, Quinate/shikimate dehydrogenase (B1IQ64; by sequence model)
- Escherichia coli (strain K12 / DH10B): ydiB, Quinate/shikimate dehydrogenase (B1XG00; by sequence model)
- Escherichia coli (strain K12 / MC4100 / BW2952): ydiB, Quinate/shikimate dehydrogenase (C4ZYF4; by sequence model)
- Escherichia coli (strain SE11): ydiB, Quinate/shikimate dehydrogenase (B6IBD2; by sequence model)
- Escherichia coli (strain SMS-3-5 / SECEC): ydiB, Quinate/shikimate dehydrogenase (B1LE44; by sequence model)
- Escherichia coli (strain UTI89 / UPEC): ydiB, Quinate/shikimate dehydrogenase (Q1RBA4; by sequence model)
- Escherichia coli O127:H6 (strain E2348/69 / EPEC): ydiB, Quinate/shikimate dehydrogenase (B7US31; by sequence model)
- Escherichia coli O139:H28 (strain E24377A / ETEC): ydiB, Quinate/shikimate dehydrogenase (A7ZMF7; by sequence model)
- Escherichia coli O157:H7: ydiB, Quinate/shikimate dehydrogenase (Q8X5Y4; by sequence model)
- Escherichia coli O157:H7 (strain EC4115 / EHEC): ydiB, Quinate/shikimate dehydrogenase (B5YPX9; by sequence model)
- Escherichia coli O17:K52:H18 (strain UMN026 / ExPEC): ydiB, Quinate/shikimate dehydrogenase (B7N528; by sequence model)
- Escherichia coli O1:K1 / APEC: ydiB, Quinate/shikimate dehydrogenase (A1ABM9; by sequence model)
- Escherichia coli O45:K1 (strain S88 / ExPEC): ydiB, Quinate/shikimate dehydrogenase (B7MAQ2; by sequence model)
- Escherichia coli O6:H1 (strain CFT073 / ATCC 700928 / UPEC): ydiB, Quinate/shikimate dehydrogenase (P0A6D6; by sequence model)
- Escherichia coli O6:K15:H31 (strain 536 / UPEC): ydiB, Quinate/shikimate dehydrogenase (Q0THD7; by sequence model)
- Escherichia coli O7:K1 (strain IAI39 / ExPEC): ydiB, Quinate/shikimate dehydrogenase (B7NTU4; by sequence model)
- Escherichia coli O8 (strain IAI1): ydiB, Quinate/shikimate dehydrogenase (B7M0P8; by sequence model)
- Escherichia coli O81 (strain ED1a): ydiB, Quinate/shikimate dehydrogenase (B7MVG8; by sequence model)
- Escherichia coli O9:H4 (strain HS): ydiB, Quinate/shikimate dehydrogenase (A8A0N8; by sequence model)
- Salmonella agona (strain SL483): ydiB, Quinate/shikimate dehydrogenase (B5F7D6; by sequence model)
- Salmonella choleraesuis (strain SC-B67): ydiB, Quinate/shikimate dehydrogenase (Q57PS7; by sequence model)
- Salmonella dublin (strain CT_02021853): ydiB, Quinate/shikimate dehydrogenase (B5FJ81; by sequence model)
- Salmonella enteritidis PT4 (strain P125109): ydiB, Quinate/shikimate dehydrogenase (B5QVU2; by sequence model)
- Salmonella gallinarum (strain 287/91 / NCTC 13346): ydiB, Quinate/shikimate dehydrogenase (B5RAU7; by sequence model)
- Salmonella heidelberg (strain SL476): ydiB, Quinate/shikimate dehydrogenase (B4TGJ7; by sequence model)
- Salmonella newport (strain SL254): ydiB, Quinate/shikimate dehydrogenase (B4T4Q4; by sequence model)
- Salmonella paratyphi B (strain ATCC BAA-1250 / SPB7): ydiB, Quinate/shikimate dehydrogenase (A9N158; by sequence model)
- Salmonella schwarzengrund (strain CVM19633): ydiB, Quinate/shikimate dehydrogenase (B4TUS3; by sequence model)
- Salmonella typhimurium (strain LT2 / SGSC1412 / ATCC 700720): ydiB, Quinate/shikimate dehydrogenase (Q8ZPR4; by sequence model)
- Shigella boydii serotype 18 (strain CDC 3083-94 / BS512): ydiB, Quinate/shikimate dehydrogenase (B2U2J6; by sequence model)
- Shigella boydii serotype 4 (strain Sb227): ydiB, Quinate/shikimate dehydrogenase (P0C2L9; by sequence model)
- Shigella dysenteriae serotype 1 (strain Sd197): ydiB, Quinate/shikimate dehydrogenase (Q32GE1; by sequence model)
- Shigella flexneri: ydiB, Quinate/shikimate dehydrogenase (Q83RA2; by sequence model)
- Shigella flexneri serotype 5b (strain 8401): ydiB, Quinate/shikimate dehydrogenase (Q0T479; by sequence model)
- Shigella sonnei (strain Ss046): ydiB, Quinate/shikimate dehydrogenase (Q3Z246; by sequence model)

Literature: PMID:15596430, PMID:18566515, PMID:12637497, PMID:23929881
